8-Oxo-GDP
KEGG compound C22235
Also called: 8-Oxoguanosine 5'-diphosphate

Properties:
  Formula: C10H15N5O12P2
  Exact mass: 459.0192
  Mol weight: 459.20

Reactions:
  8-Oxo-GTP + H2O <=> 8-Oxo-GDP + Orthophosphate (R12532, EC 3.6.1.69)
  8-Oxo-GDP + H2O <=> 8-Oxo-GMP + Orthophosphate (R12595, EC 3.6.1.58)

Cross-references:
  PubChem: 405226426
  PDB-CCD: G8D[PDBj]
